sulfur-carrier protein
KEGG ortholog K03636
Symbol: moaD, cysO

Pathways:
Sulfur relay system (map04122)

Genes in model organisms:
Escherichia coli K-12 MG1655: moaD
Bacillus subtilis subsp. subtilis 168: moaD
Mycobacterium tuberculosis H37Rv: moaD2, cysO, moaD1
Pseudomonas aeruginosa PAO1: PA1355, moaD
Synechocystis sp. PCC 6803: slr0821, ssr1527

Cross-references:
COG: COG1977

References:
Schmitz J et al. Role of the C-terminal Gly-Gly motif of Escherichia coli MoaD, a molybdenum cofactor biosynthesis protein with a ubiquitin fold. Biochemistry 46:909-16 (2007) doi:10.1021/bi062011w
Burns KE et al. Reconstitution of a new cysteine biosynthetic pathway in Mycobacterium tuberculosis. J Am Chem Soc 127:11602-3 (2005) doi:10.1021/ja053476x
